Reaction: (S)-2-amino-6-oxohexanoate (MNXM1364547) + NADP(+) (MNXM5) + H2O (WATER) = L-2-aminoadipate (MNXM1368894) + 2 H(+) (MNXM1) + NADPH (MNXM738702)
Mass and charge balanced.
Compounds:
- (S)-2-amino-6-oxohexanoate (MNXM1364547; chebi:58321), C6H11NO3, charge 0, SMILES [NH3+][C@@H](CCCC=O)C(=O)[O-]
- NADP(+) (MNXM5; chebi:58349), C21H25N7O17P3, charge -3, SMILES NC(=O)C1=CC=C[N+]([C@@H]2O[C@H](COP(=O)([O-])OP(=O)([O-])OC[C@H]3O[C@@H](N4C=NC5=C4N=CN=C5N)[C@H](OP(=O)([O-])[O-])[C@@H]3O)[C@@H](O)[C@H]2O)=C1
- H2O (WATER; mnx:WATER), H2O, charge 0, SMILES [H]O[H]
- L-2-aminoadipate (MNXM1368894; chebi:58672), C6H10NO4, charge -1, SMILES [NH3+][C@@H](CCCC(=O)[O-])C(=O)[O-]
- H(+) (MNXM1; mnx:PROTON), H, charge 1, SMILES [H+]
- NADPH (MNXM738702; chebi:57783), C21H26N7O17P3, charge -4, SMILES NC(=O)C1=CN([C@@H]2O[C@H](COP(=O)([O-])OP(=O)([O-])OC[C@H]3O[C@@H](N4C=NC5=C4N=CN=C5N)[C@H](OP(=O)([O-])[O-])[C@@H]3O)[C@@H](O)[C@H]2O)C=CC1

The same reaction in each source database:
- BiGG: 2 H+ + Nicotinamide adenine dinucleotide phosphate - reduced + L 2 Aminoadipate C6H10NO4 = H2O H2O + Nicotinamide adenine dinucleotide phosphate + L 2 Aminoadipate 6 semialdehyde C6H11NO3
- KEGG: L-2-Aminoadipate 6-semialdehyde + NADP+ + H2O <=> L-2-Aminoadipate + NADPH + H+
- Rhea: (S)-2-amino-6-oxohexanoate + NADP(+) + H2O = L-2-aminoadipate + NADPH + 2 H(+)
- SABIO-RK: H2O + NADP+ + L-2-Aminoadipate 6-semialdehyde = H+ + NADPH + L-2-Aminoadipate
- ModelSEED: H2O + NADP + 2-Aminoadipate 6-semialdehyde = NADPH + 2 H+ + L-2-Aminoadipate
- ModelSEED: H2O + NADP + Allysine = NADPH + 2 H+ + L-2-Aminoadipate
- VMH: Water + Nicotinamide adenine dinucleotide phosphate + L-allysine => Nicotinamide adenine dinucleotide phosphate - reduced + 2 h + L-2-aminoadipate(1-)

Names: L-aminoadipate-semialdehyde dehydrogenase (NADPH); L-2-aminoadipate-6-semialdehyde:NADP+ 6-oxidoreductase; L-2-Aminoadipate-6-semialdehyde:NADP+ 6-oxidoreductase; (S)-2-amino-6-oxohexanoate:NAD(P)+ 6-oxidoreductase; 2-aminoadipate semialdehyde dehydrogenase; 2-aminoadipic semialdehyde dehydrogenase; L-2-aminoadipate 6-semialdehyde:NAD(P)+ 6-oxidoreductase; L-alpha-aminoadipate delta-semialdehyde oxidoreductase; L-alpha-aminoadipate delta-semialdehyde:NAD+ oxidoreductase; L-alpha-aminoadipate delta-semialdehyde:nicotinamide adenine dinucleotide oxidoreductase; L-aminoadipate-semialdehyde dehydrogenase; R03103; alpha-aminoadipate reductase; alpha-aminoadipate-semialdehyde dehydrogenase; aminoadipate semialdehyde dehydrogenase
EC numbers: 1.2.1.31 (L-aminoadipate-semialdehyde dehydrogenase)
Source identifiers: BiGG AASDH1_c, KEGG R03103, Rhea 12304, SABIO-RK 2941, ModelSEED rxn02227, ModelSEED rxn39377, VMH L2AADIPADOR
MetaNetX MNXR148006
